Complex: Endosomal SNARE complex PEP12-VTI1-SYN8-SNC2
Organism: Saccharomyces cerevisiae S288C
Complex Portal accession: CPX-5461
Assembly: Heterotetramer

SNARE complex required for transport from the Golgi to endosomes. Mediates membrane fusion through the spontaneous assembly of four complementary SNARE (soluble N-ethylmaleimide-sensitive factor attachment protein receptors) motifs. SNAREs bind to each other in-trans, that is, with SNAREs anchored in each apposed tethered membrane. The assembly process leads to a tight connection between the linked membranes and initiates membrane fusion.

Properties: When interacting sets of SNAREs are combined, the SNARE motifs spontaneously associate to form elongated coiled coils of four intertwined, parallel alpha-helices (a SNAREpin), with each helix being provided by a different SNARE motif. The centre of the bundle contains 16 stacked layers of interacting side chains. These layers are largely hydrophobic, except for a central 0 layer that contains three highly conserved glutamine (Q) residues and one highly conserved arginine (R) residue. SNARE motifs are classified into Qa-, Qb-, Qc- and R-SNAREs and the hetero-oligomeric SNARE complexes that drive membrane fusion require that each parallel four-helix bundles is invariant and contains one each of the Qa-, Qb-, Qc- and R-SNAREs.

Gene Ontology: Golgi membrane (GO:0000139); endosome membrane (GO:0010008); Golgi to endosome transport (GO:0006895); intracellular protein transport (GO:0006886); SNARE complex (GO:0031201); Golgi vesicle fusion to target membrane (GO:0048210)

Components:
- SYN8 (Syntaxin-8, UniProt P31377), 1 copy
- PEP12 (Syntaxin PEP12, UniProt P32854), 1 copy
- SNC2 (Synaptobrevin homolog 2, UniProt P33328), 1 copy
- VTI1 (t-SNARE VTI1, UniProt Q04338), 1 copy

Evidence: biological system reconstruction evidence based on inference from background scientific knowledge used in manual assertion (ECO:0005547)
References: PMID 12453154, PMID 16912714, PMID 20521906, PMID 24119662